# NKAIN
Organism: Homo sapiens
Source: UniProt family, family

Members (4):
- NKAIN1, NKAIN2, NKAIN3, NKAIN4